MRPL37: pathway-derived functional interactions
Reactome functional interaction network. Organism: Homo sapiens.

- MRPL37 is acted on by [catalysis, same complex, shared input] AURKAIP1, CHCHD1, DAP3, ERAL1, KGD4, MRPS10, MRPS11, MRPS12, MRPS14, MRPS15, MRPS16, MRPS17, MRPS18A, MRPS18B, MRPS18C, MRPS2, MRPS21, MRPS22, MRPS23, MRPS24, MRPS25, MRPS26, MRPS27, MRPS28, MRPS30, MRPS31, MRPS33, MRPS34, MRPS35, MRPS5, MRPS6, MRPS7, MRPS9, PTCD3.
- MRPL37 is acted on by [catalysis, shared input] MTIF2, MTIF3.
- MRPL37 is functionally linked, without direction, to [same complex, shared input] GFM1, GFM2, MRPL58, MRRF, MTRF1L, TUFM.
- MRPL37 is functionally linked, without direction, to [same complex] GADD45GIP1, MRPL1, MRPL10, MRPL11, MRPL12, MRPL13, MRPL14, MRPL15, MRPL16, MRPL17, MRPL18, MRPL19, MRPL2, MRPL20, MRPL21, MRPL22, MRPL23, MRPL24, MRPL27, MRPL28, MRPL3, MRPL30, MRPL32, MRPL33, MRPL34, MRPL35, MRPL36, MRPL38, MRPL39, MRPL4, MRPL40, MRPL41, MRPL42, MRPL43, MRPL44, MRPL45, MRPL46, MRPL47, MRPL48, MRPL49, MRPL50, MRPL51, MRPL52, MRPL53, MRPL54, MRPL55, MRPL57, MRPL9, OXA1L.